MNXR132017: reaction in the MetaNetX namespace

Reaction: pool = Caspase-9
Not balanced or not checked.

The same reaction in each source database:
- SABIO-RK 13402: pool = Caspase-9
